Organism: Homo sapiens
Source: UniProt family, subfamily

Members (3):
1. GABBR1, GABBR2, GPR156

Category: GABA-B receptor